Organism: Rattus norvegicus
Source: CORUM 5.0

Subunits:
- Calm1
- Chrm1
- Fkbp1a
- Ppp3ca
- Prkca
- Trpc6

Complex: M1 mAChR-TRPC6 complex